sucrose degradation V (sucrose α-glucosidase)

Source: MetaCyc pathway diagram

Identifier: PWY66-373

Processes:
1. H2O + sucrose => D-glucopyranose + β-D-fructofuranose
   catalysed by: neutral/alkaline invertase; Ams; sucrose invertase; sucrase-isomaltase (sucrase-isomaltase beta subunit, sucrase-isomaltase alpha subunit)
2. ATP + β-D-fructofuranose => H+ + ADP + β-D-fructofuranose 1-phosphate
   catalysed by: ketohexokinase
3. β-D-fructofuranose 1-phosphate => DHAP + D-glyceraldehyde
   catalysed by: fructose-bisphosphate aldolase B; cytosolic fructose-bisphosphate aldolase; chloroplastic fructose-bisphosphate aldolase [chloroplast]; fructose-bisphosphate aldolase A; fructose-bisphosphate aldolase C
4. DHAP <=> D-glyceraldehyde 3-phosphate
   catalysed by: TpiA; Pgk; cTPI (inhibited by copper sulfate, iodoacetate, p-hydroxymercuribenzoate, arsenate, 2-phosphoglycolate); At3g55440 (inhibited by GSSG); TpiA (inhibited by 2-phosphoglycolate); TIM; cytosolic triose phosphate isomerase (inhibited by succinate, citrate, 3-phospho-D-glycerate, 2,3-diphospho-D-glycerate, F6P, α-D-glucopyranose 1-phosphate, 2-phosphoglycolate, 2-phospho-D-glycerate, β-D-fructose 1,6-bisphosphate, phosphoenolpyruvate, ATP, chloroacetol-phosphate, β-D-glucose 6-phosphate); cpTPI [chloroplast] (inhibited by 2-phospho-D-glycerate [chloroplast], iodoacetate [chloroplast], copper sulfate [chloroplast], p-hydroxymercuribenzoate [chloroplast], arsenate [chloroplast])
5. ATP + D-glyceraldehyde => D-glyceraldehyde 3-phosphate + H+ + ADP
